POL2 (SGD:S000005206)
GO-CAM causal activity model. Organism: Saccharomyces cerevisiae S288C.

Annotated activities:
- POL2 has DNA-directed DNA polymerase activity [mutant phenotype: PMID 1537345]
- POL2 has SUMO binding [direct assay: PMID 31765407]
- POL2 has double-stranded DNA binding [direct assay: PMID 14622139]
- POL2 has mRNA binding [high throughput direct assay: PMID 23222640]
- POL2 acts in mitotic intra-S DNA damage checkpoint signaling [physical interaction: PMID 18851837]
- POL2 acts in nucleotide-excision repair, DNA gap filling [mutant phenotype: PMID 11452038]
- POL2 acts in double-strand break repair [mutant phenotype: PMID 10025407]
- POL2 acts in base-excision repair [mutant phenotype: PMID 8423775]
- POL2 acts in error-prone translesion synthesis [direct assay: PMID 19776424]
- POL2 acts in gene conversion [mutant phenotype: PMID 20595613]
- POL2 acts in DNA-templated DNA replication [direct assay: PMID 14622139]
- POL2 acts in mitotic DNA replication checkpoint signaling [mutant phenotype: PMID 9792727]
- POL2 acts in double-strand break repair via nonhomologous end joining [genetic interaction: PMID 18437220]
- POL2 acts in DNA replication proofreading [mutant phenotype: PMID 1658784]
- POL2 acts in mitotic sister chromatid cohesion [mutant phenotype: PMID 12665575]
- POL2 acts in leading strand elongation [mutant phenotype: PMID 17615360]
- POL2 has single-stranded DNA 3'-5' DNA exonuclease activity [mutant phenotype: PMID 1658784]
- POL2 has single-stranded DNA binding [direct assay: PMID 14622139]
- POL2 has zinc ion binding [automatically integrated combinatorial: PMID 30358795]
Other statements:
- POL2 (contributes to double-stranded DNA binding) [direct assay: PMID 16916794]
- POL2 (located in replication fork) [direct assay: PMID 18851837]
- POL2 (part of epsilon DNA polymerase complex) [direct assay: PMID 2406268]